LIPE
Organism: Homo sapiens
Identifier: Q05469
Protein name: Hormone-sensitive lipase

Regulation collected from pathway and interaction resources:
1. PRKAA1 (5'-AMP-activated protein kinase catalytic subunit alpha-1) inhibits LIPE [HPRD, PhosphoSite, REACH, SIGNOR, Sparser, iPTMnet, phosphoELM; PMID 15033481, 16188906, 2165906, 18398140, 21284985, 21338323, 21430087, 23405163, 25435891, 29190946, 33508908, 9636039]
2. PRKACA (cAMP-dependent protein kinase catalytic subunit alpha) activates (majority of sources) or inhibits LIPE [HPRD, HPRD-phos, KEGG, PhosphoPoint, PhosphoSite, Reactome, SIGNOR, Wang, iPTMnet, phosphoELM; PMID 14641008, 9417067, 17785468, 19018281, 11581251, 9636039]
3. CAMK1 (Calcium/calmodulin-dependent protein kinase type 1) acts on LIPE [HPRD, PhosphoSite, iPTMnet, phosphoELM; PMID 18398140, 2537200, 3345839]
4. PRKAA2 (5'-AMP-activated protein kinase catalytic subunit alpha-2) acts on LIPE [PhosphoSite; PMID 15033481, 16188906, 2165906]
5. CAMK2A (Calcium/calmodulin-dependent protein kinase type II subunit alpha) inhibits LIPE [SIGNOR, iPTMnet; PMID 9636039]
6. MAPK1 (Mitogen-activated protein kinase 1) activates LIPE [HPRD, PhosphoPoint, PhosphoSite, SIGNOR, iPTMnet; PMID 11581251]
7. MAPK3 (Mitogen-activated protein kinase 3) activates LIPE [HPRD, PhosphoPoint, SIGNOR, Wang, iPTMnet; PMID 11581251]
8. PRKAA1+PRKAA2+PRKAB1+PRKAB2+PRKAG1+PRKAG2+PRKAG3 complex inhibits LIPE [SIGNOR; PMID 9636039]
9. PRKACB (cAMP-dependent protein kinase catalytic subunit beta) activates LIPE [NetworKIN, Reactome, Wang; PMID 17570479]
10. PRKAG2 (5'-AMP-activated protein kinase subunit gamma-2) inhibits LIPE [KEGG, SIGNOR; PMID 9636039]
11. Signalling regulators without a cited paper, each inhibits LIPE: PRKAB1, PRL [Wang]
12. Signalling regulators without a cited paper, each activates LIPE: PRKACG [Reactome, Wang]; PRKAR1A, PRKAR1B, PRKAR2A, PRKAR2B [Wang]; PRKG1 [HPRD, KEGG, PhosphoSite, iPTMnet, phosphoELM]; PRKX [HPRD, PhosphoSite, Wang, phosphoELM]
13. Signalling regulators without a cited paper, each acts on LIPE: PRKY [HPRD, PhosphoSite, phosphoELM]
14. PPARG (Peroxisome proliferator-activated receptor gamma) induces transcription of LIPE [ARACNe-GTEx, ExTRI, GEREDB, NTNU.Curated, ReMap, TRRUST, DoRothEA confidence A; PMID 16269451, 17134676]
15. NFKB1 (Nuclear factor NF-kappa-B p105 subunit) induces transcription of LIPE [TRRUST, DoRothEA confidence D; PMID 17272828]
16. RELA (Transcription factor p65) induces transcription of LIPE [TRRUST, DoRothEA confidence D; PMID 17272828]
17. SP1 (Transcription factor Sp1) induces transcription of LIPE [ExTRI, NTNU.Curated, RegNetwork, TRED, DoRothEA confidence D; PMID 16269451]
18. Phosphorylation at Ser400 by PRKAA1 [KEA; PMID 2165906]; PRKAA2 [KEA; PMID 2165906]
19. Phosphorylation at Ser565 by PRKAA1 [KEA, Sparser; PMID 15033481, 16188906, 18398140, 21284985, 21430087, 23405163, 25435891, 29190946, 33508908]; PRKAA2 [KEA; PMID 15033481, 16188906]
20. Phosphorylation at Ser853 by PRKACA [HPRD, KEA, PhosphoSite, SIGNOR, phosphoELM; PMID 9417067, 11581251]; PRKG1 [HPRD, PhosphoSite, phosphoELM]; PRKX [HPRD, PhosphoSite, phosphoELM]; PRKY [HPRD, PhosphoSite, phosphoELM]
21. Phosphorylation at Ser855 by PRKACA [HPRD, KEA, PhosphoSite, SIGNOR, phosphoELM; PMID 9417067, 9636039]; PRKAA1 [HPRD, PhosphoSite, SIGNOR, phosphoELM; PMID 9636039]; PRKAG2 [SIGNOR; PMID 9636039]; PRKAG1 [SIGNOR; PMID 9636039]; PRKAG3 [SIGNOR; PMID 9636039]; PRKAB1 [SIGNOR; PMID 9636039]; PRKAB2 [SIGNOR; PMID 9636039]; PRKAA2 [SIGNOR; PMID 9636039]; CAMK2A [SIGNOR; PMID 9636039]; CAMK1 [HPRD, PhosphoSite, phosphoELM]; PRKX [HPRD, PhosphoSite, phosphoELM]; PRKY [HPRD, PhosphoSite, phosphoELM]
22. Phosphorylation at Thr891 by MAPK1 [HPRD, KEA, SIGNOR; PMID 11581251]; MAPK3 [HPRD, KEA, SIGNOR; PMID 11581251]
23. Phosphorylation at Ser950 by PRKACA [HPRD, KEA, PhosphoSite, Reactome, SIGNOR, phosphoELM; PMID 14641008, 9417067, 11581251]; PRKX [HPRD, PhosphoSite, phosphoELM]; PRKY [HPRD, PhosphoSite, phosphoELM]
24. Phosphorylation at Ser951 by PRKACA [HPRD, KEA, PhosphoSite, SIGNOR, phosphoELM; PMID 14641008, 9417067, 11581251]; PRKX [HPRD, PhosphoSite, phosphoELM]; PRKY [HPRD, PhosphoSite, phosphoELM]
25. Binding partners, no direction known: FABP4 [BioGRID, HINT, HPRD, Lit-BM-17; PMID 15456755, 17785468, 10318917]; NSFL1C [HPRD, SPIKE; PMID 16169070]; PLIN1 [HINT, Lit-BM-17; PMID 17189257, 19717842]

Intercellular roles and location: intracellular, plasma membrane, receptor